KCNA1 (potassium voltage-gated channel, shaker-related subfamily, member 1 (episodic ataxia with myokymia))
Signalling relations curated in SPIKE. Organism: Homo sapiens.

Interacts with: DLG4 [PMID 11937501]; UBQLN4 (Y2H) [PMID 16713569]